Kinetic measurements of one enzymatic reaction
Homo sapiens: sulfate adenylyltransferase (EC 2.7.7.4), PAPSS1 (O43252). Source: Human 3`-phosphoadenosine 5`-phosphosulfate synthetase (isoform 1, brain): kinetic properties of the adenosine triphosphate sulfurylase and adenosine 5`-phosphosulfate kinase domains (PMID 15065880).
  forward direction; tissue brain; rate law Michaelis-Menten; recombinant; pH 8, 30 °C; Vmax 0.0004483 mol s^-1 g^-1, Km(ATP) 0.0006 M, concentration(ATP) 0 to 0.005 M, concentration(Tungstate) 0.005 M
  forward direction; tissue brain; rate law Michaelis-Menten; recombinant; pH 8, 30 °C; concentration(Tungstate) 0 to 0.005 M, Km(Tungstate) 0.0045 M, concentration(ATP) 0.0025 M, Vmax 0.0004483 mol s^-1 g^-1

Reaction: ATP + Tungstate <-> Diphosphate + Adenylyltungstate (SABIO-RK)